microRNA: xla-miR-1b
Species: Xenopus laevis
Database: miRTarBase
Content: experimentally tested microRNA to target interactions; genes are those of the organism named

Repressed targets with strong evidence (1):
- hand2.L (heart and neural crest derivatives expressed 2 L homeolog): Luciferase reporter assay; PMID 15951802
